Alpha-D-ribose 1-methylphosphonate 5-triphosphate synthase subunit PhnH (phnH, b4100, UniProt P16686)

Organism: Escherichia coli K-12 MG1655
EC: 2.7.8.37
General function: organic phosphonate catabolic process
Specific function: Together with PhnG, PhnI and PhnL is required for the transfer of the ribose triphosphate moiety from ATP to methyl phosphonate.

Pathways:
methylphosphonate degradation I (PW002065); Phosphonate and phosphinate metabolism (ec00440)

Metabolites:
Adenine; Adenosine triphosphate; alpha-D-Ribose 1-methylphosphonate 5-triphosphate; Methylphosphonate

Gene Ontology:
Function: identical protein binding; organic phosphonate catabolic process; transferase activity